Caption: Vascular endothelial growth factor (VEGF) binds to a homodimerized VEGF receptor (VEGFR), which becomes phosphorylated and activated. Pigment epithelium-derived factor (PEDF) can increase γ-secretase-mediated cleavage of VEGFR1 and VEGFR2 at the transmembrane region to generate an intracellular domain fragment,. At the same time, PEDF can inhibit VEGF-induced phosphorylation and activation of VEGFR1 (REF. ). PEDF inhibits VEGF-driven angiogenesis and permeability through the regulated intracellular proteolysis of VEGFR. PEDF can activate the p38 MAPK pathway to inhibit endothelial cell migration. It can also activate peroxisome proliferator-activated receptor-γ (PPARγ) through cytosolic phospholipase A2α (PLA2α) to induce the expression of TP53, which encodes the pro-apoptotic protein p53 (REF. ). At the same time, endothelial activators such as VEGF and fibroblast growth factor 2 (FGF2) stimulate and expose CD95 (also known as FAS) on the endothelial plasma membrane. PEDF can sequentially activate MEK5 (which is a MAPK kinase), ERK5, PPARγ and nuclear factor-κB (NF-κB), which induces the expression of the pro-apoptotic gene CD95 ligand (CD95L), the protein product of which translocates to the plasma membrane. The resulting CD95L-CD95 complex induces the binding and activation of caspase 8 that under certain conditions triggers the cell death cascade,. At the same time, NF-κB activation has a negative impact on cellular FLICE-like inhibitory protein (FLIP) expression, which decreases the capacity of FLIP to inhibit caspase 8. Conversely, PEDF triggers JUN N-terminal kinase (JNK)-mediated phosphorylation of nuclear factor of activated T-cells, cytoplasmic 2 (NFATc2) and sequesters it in the cytoplasm, thus blocking FLIP expression. In this manner, PEDF leads to apoptosis in activated endothelial cells. PEDF is a ligand of two known proteins on endothelial cells that result in anti-angiogenic responses. PEDF binds to laminin receptor and cell-surface F1 ATP synthase to inhibit ATP production and inhibit angiogenesis,,.
Paper: The effects of PEDF on cancer biology: mechanisms of action and therapeutic potential. S. Patricia Becerra, et al. Nat Rev Cancer. ;13(4):258-271. PMC3707632, F2
Pathway figure: Effects of PEDF on cancer biology: mechanisms of action and therapeutic potential
